Melanin biosynthesis in Bos taurus (Bovine)

Class: Pigment biosynthesis

Member: L-dopachrome tautomerase, gene DCT, UniProt Q95119, EC 5.3.3.12
  L-dopachrome = 5,6-dihydroxyindole-2-carboxylate [RHEA:13041]
  Cofactors: Zn(2+)
  Location: Melanosome membrane; Single-pass type I membrane protein. Melanosome
  Function: Plays a role in melanin biosynthesis. Catalyzes the conversion of L-dopachrome into 5,6-dihydroxyindole-2-carboxylic acid (DHICA).
Member: 5,6-dihydroxyindole-2-carboxylic acid oxidase, gene TYRP1, UniProt Q8WN57, EC 1.14.18.-
  2 5,6-dihydroxyindole-2-carboxylate + O2 => 2 indole-5,6-quinone-2-carboxylate + 2 H2O [RHEA:68388]
  Cofactors: Cu(2+), Zn(2+)
  Location: Melanosome membrane; Single-pass type I membrane protein
  Function: Plays a role in melanin biosynthesis. Catalyzes the oxidation of 5,6-dihydroxyindole-2-carboxylic acid (DHICA) into indole-5,6-quinone-2-carboxylic acid. May regulate or influence the type of melanin synthesized. Also to a lower extent, capable of hydroxylating tyrosine and producing melanin.
  Evidence for the pathway: by similarity
